Organism: Prochlorococcus marinus (strain MIT 9215)

Sub-pathway: chorismate from D-erythrose 4-phosphate and phosphoenolpyruvate
Step 2 of 7: 3-dehydroquinate synthase, gene aroB (P9215_07671), UniProt A8G451, EC 4.2.3.4
  7-phospho-2-dehydro-3-deoxy-D-arabino-heptonate = 3-dehydroquinate + phosphate [RHEA:21968]
  Cofactors: Co(2+), Zn(2+), NAD(+)
  Location: Cytoplasm
  Function: Catalyzes the conversion of 3-deoxy-D-arabino-heptulosonate 7-phosphate (DAHP) to dehydroquinate (DHQ).
  Evidence for the pathway: by sequence model
Step 3 of 7: 3-dehydroquinate dehydratase, gene aroQ (P9215_04641), UniProt A8G399, EC 4.2.1.10
  3-dehydroquinate = 3-dehydroshikimate + H2O [RHEA:21096]
  Evidence for the pathway: by sequence model
Step 4 of 7: Shikimate dehydrogenase (NADP(+)), gene aroE (P9215_19781), UniProt A8G7L0, EC 1.1.1.25
  shikimate + NADP(+) = 3-dehydroshikimate + NADPH + H(+) [RHEA:17737]
  Evidence for the pathway: by sequence model
Step 6 of 7: 3-phosphoshikimate 1-carboxyvinyltransferase, gene aroA (P9215_06951), UniProt A8G3X9, EC 2.5.1.19
  3-phosphoshikimate + phosphoenolpyruvate => 5-O-(1-carboxyvinyl)-3-phosphoshikimate + phosphate [RHEA:21256]
  Location: Cytoplasm
  Evidence for the pathway: by sequence model
Step 7 of 7: Chorismate synthase, gene aroC (P9215_02461), UniProt A8G2N2, EC 4.2.3.5
  5-O-(1-carboxyvinyl)-3-phosphoshikimate = chorismate + phosphate [RHEA:21020]
  Cofactors: FMNH2
  Evidence for the pathway: by sequence model

Pathway: chorismate biosynthesis (metabolic intermediate biosynthesis) in Prochlorococcus marinus (strain MIT 9215).
